MNXR161920: Phospholipid: diacylglycerol acyltransferase (16:0/20:5(5Z,8Z,11Z,14Z,17Z)/20:5(5Z,8Z,11Z,14Z,17Z))

Reaction: 1,2-Diacyl-sn-glycerol(16:0/20:5(5Z,8Z,11Z,14Z,17Z)) (MNXM1091517) + Phosphatidylcholine(18:1(9Z)/20:5(5Z,8Z,11Z,14Z,17Z)) (MNXM1093773) = 1-18:1(9Z)-2-lysophosphatidylcholine (MNXM1091652) + Triacylglycerol (16:0/20:5(5Z,8Z,11Z,14Z,17Z)/20:5(5Z,8Z,11Z,14Z,17Z)) (MNXM1094184)
Not balanced or not checked.

The same reaction in each source database:
- BiGG PLDAGAT_PALM_EPA_EPA_PC_5_c (Phospholipid: diacylglycerol acyltransferase (16:0/20:5(5Z,8Z,11Z,14Z,17Z)/20:5(5Z,8Z,11Z,14Z,17Z))): 1-18:1(9Z)-2-lysophosphatidylcholine + Triacylglycerol (16:0/20:5(5Z,8Z,11Z,14Z,17Z)/20:5(5Z,8Z,11Z,14Z,17Z)) = 1,2-Diacyl-sn-glycerol(16:0/20:5(5Z,8Z,11Z,14Z,17Z)) + Phosphatidylcholine(18:1(9Z)/20:5(5Z,8Z,11Z,14Z,17Z))
